Exploring the JAK/STAT Signaling Pathway in Hepatocellular Carcinoma: Unraveling Signaling Complexity and Therapeutic Implications
Exploring the JAK/STAT Signaling Pathway in Hepatocellular Carcinoma: Unraveling Signaling Complexity and Therapeutic Implications. Hyunjung Park, et al. Int J Mol Sci. 2023 Sep;24(18):13764. PMC10531214, F4

Roles of cytokines activating the JAK/STAT signaling in HCC. Upward and downward pointing arrows in parentheses indicate activation and suppression, respectively.

Automatic matches of the figure's words to Homo sapiens gene names (unchecked): LIF, IL19, IL24
